One subsystem of iDPM21RW: Model of Dolosigranulum pigrum 83VPs KB5 (BioModels MODEL2012220003), a genome-scale metabolic model of Dolosigranulum pigrum: 10 reactions and 12 genes.

- Galactitol 1-phosphate + Nicotinamide adenine dinucleotide ⇌ H+ + Nicotinamide adenine dinucleotide - reduced + D-Tagatose 6-phosphate in the cytosol. Galactitol-1-phosphate dehydrogenase (EC 1.1.1.251), no gene assigned.
- ATP + D-Tagatose 6-phosphate → ADP + H+ + D-Tagatose 1,6-biphosphate in the cytosol. Phosphofructokinase (EC 2.7.1.11, 2.7.1.144, 2.7.1.56), encoded by WP_004634719.1 or WP_004635766.1 or WP_143333897.1.
- D-Tagatose 1,6-biphosphate ⇌ Dihydroxyacetone phosphate + Glyceraldehyde 3-phosphate in the cytosol. Tagatose-bisphosphate aldolase (EC 4.1.2.40), encoded by WP_004634719.1 or WP_112767493.1.
- H2O + Raffinose → D-Fructose + Melibiose in the cytosol. Raffinose hydrolyzing enzyme (EC 3.2.1.26), encoded by WP_143333891.1.
- H2O + Melibiose → D-Galactose + D-Glucose in the cytosol. A-galactosidase (melibiose) (EC 3.2.1.22, 3.2.1.20), encoded by WP_143333885.1.
- ATP + D-Galactose ⇌ ADP + Alpha-D-Galactose 1-phosphate + H+ in the cytosol. Galactokinase (EC 2.7.1.6), encoded by WP_143333871.1.
- Alpha-D-Galactose 1-phosphate + H+ + UTP ⇌ Diphosphate + UDPgalactose in the cytosol. Galactose 1 phosphate uridylyltransferase (EC 2.7.7.64, 2.7.7.10), encoded by WP_112788032.1.
- UDPglucose ⇌ UDPgalactose in the cytosol. UDPglucose 4-epimerase (EC 5.1.3.2), encoded by WP_143333352.1 or WP_143333358.1 or WP_143333506.1.
- Alpha-D-Galactose 1-phosphate + UDPglucose ⇌ D-Glucose 1-phosphate + UDPgalactose in the cytosol. UDPglucose--hexose-1-phosphate uridylyltransferase (EC 2.7.7.12), no gene assigned.
- H2O + Sucrose → D-Fructose + D-Glucose in the cytosol. Sucrose hydrolyzing enzyme (EC 3.2.1.26, 3.2.1.48, 3.2.1.10, 3.2.1.20), encoded by WP_143333789.1 or WP_143333891.1.

Genes: WP_143333871.1, WP_143333885.1, WP_112788032.1, WP_004634719.1, WP_004635766.1, WP_143333897.1, WP_143333891.1, WP_143333789.1, WP_112767493.1, WP_143333352.1, WP_143333358.1, WP_143333506.1

Subsystem: Galactose metabolism - Dolosigranulum pigrum